Curated chemical-gene interactions, Comparative Toxicogenomics Database
Organism: Homo sapiens

The compound results in increased expression of protein:
- RAB14, RAB24, RAB3A, RAP1A (PMID 38642817)

The compound results in decreased expression of protein:
- NRAS, RAB4B, RAB8A (PMID 38642817)

The compound analog results in decreased expression of protein:
- NRAS (PMID 38642817)

Compound: mitomycin C-DNA adduct (MeSH C056417)
